Protein: Epor (erythropoietin receptor)
Species: Rattus norvegicus
Database: PhosphoSitePlus regulatory sites
Protein type: Membrane protein, integral; Receptor, cytokine
UniProt: Q07303

Modified sites with a known effect (1):
- Y455 phosphorylation: PPHLKYLyLVVSDSG | process: signaling pathway regulation | note: promotes cell survival | PMID 25219375
